Organism: Flavobacterium johnsoniae (strain ATCC 17061 / DSM 2064 / JCM 8514 / BCRC 14874 / CCUG 350202 / NBRC 14942 / NCIMB 11054 / UW101) (Cytophaga johnsonae)

Sub-pathway: L-serine from 3-phospho-D-glycerate
Step 2 of 3: Phosphoserine aminotransferase, gene serC (Fjoh_2462), UniProt A5FH28, EC 2.6.1.52
  O-phospho-L-serine + 2-oxoglutarate = 3-phosphooxypyruvate + L-glutamate [RHEA:14329]
  4-(phosphooxy)-L-threonine + 2-oxoglutarate = (R)-3-hydroxy-2-oxo-4-phosphooxybutanoate + L-glutamate [RHEA:16573]
  Cofactors: pyridoxal 5'-phosphate
  Location: Cytoplasm
  Function: Catalyzes the reversible conversion of 3-phosphohydroxypyruvate to phosphoserine and of 3-hydroxy-2-oxo-4-phosphonooxybutanoate to phosphohydroxythreonine.
  Evidence for the pathway: by sequence model

Pathway: L-serine biosynthesis (amino-acid biosynthesis) in Flavobacterium johnsoniae (strain ATCC 17061 / DSM 2064 / JCM 8514 / BCRC 14874 / CCUG 350202 / NBRC 14942 / NCIMB 11054 / UW101) (Cytophaga johnsonae).
